Ligand: isotonitazene
Type: synthetic organic

Targets:
- μ receptor [OPRM1] (agonist, full agonist; pEC50 10.3; human; PMID 37276825)
- μ receptor [Oprm1] (agonist, full agonist; pKi 7.9; rat; PMID 37276825)